JIAO_EARLY-FLOWER-DEVELOPMENT_DIFF
Arabidopsis thaliana, PlantGSEA

Developmentally regulated transcript uncapping levels during early flower development.  Only genes with time course differential expression analysis P values < 0.05 are shown (Leek et al., 2006). (Table S1 PubmedID:18952771)

Collection: Literature

Genes (304):
AAP5, AAR3, AGD4, AGO7, AHP2, AIB, AK-HSDH I, AP2, APEM9, APG8A, ARF4, AT1G05540, AT1G07473, AT1G11200, AT1G13380, AT1G13760, AT1G13780, AT1G15530, AT1G17410, AT1G18280, AT1G18550, AT1G18610, AT1G18910, AT1G19880, AT1G22960,
AT1G24140, AT1G27120, AT1G28530, AT1G29270, AT1G30290, AT1G30920, AT1G34470, AT1G35150, AT1G35820, AT1G44080, AT1G48650, AT1G49830, AT1G50270, AT1G52190, AT1G53780, AT1G59780, AT1G59835, AT1G61760, AT1G62190, AT1G64100, AT1G64430, AT1G65370, AT1G66480, AT1G67635, AT1G67900,
AT1G68160, AT1G68300, AT1G68585, AT1G70110, AT1G72100, AT1G75460, At1g78690p, AT1G78895, AT1G80170, AT2G13960, AT2G16250, AT2G17830, AT2G18780, AT2G19280, AT2G19650, AT2G22270, AT2G22690, AT2G22960, AT2G28870, AT2G29995, AT2G33170, AT2G33585, AT2G36130, AT2G39130, AT2G39725,
AT2G40120, AT2G40630, AT2G43340, AT2G43535, AT2G43670, AT2G44410, AT2G45670, AT2G46580, AT2G47500, AT3G03210, AT3G03270, AT3G04590, AT3G05440, AT3G09040, AT3G12100, AT3G15180, AT3G16750, AT3G17500, AT3G17580, AT3G19460, AT3G23660, AT3G26380, AT3G26890, AT3G28520, AT3G28750,
AT3G30460, AT3G32980, AT3G44590, AT3G55020, AT3G56930, AT3G59845, AT3G60790, AT3G62190, AT4G02482, AT4G03440, AT4G08510, AT4G09490, AT4G10390, AT4G11270, AT4G14103, AT4G15975, AT4G18400, AT4G19420, AT4G23760, AT4G24265, AT4G26120, AT4G26460, AT4G28010, AT4G29400, AT4G30000,
AT4G30370, AT4G30570, AT4G30760, AT4G31060, AT4G31680, AT4G32640, AT4G33760, AT4G35905, AT4G36925, AT4G38380, AT5G01990, AT5G02180, AT5G03545, AT5G06480, AT5G09570, AT5G09890, AT5G10820, AT5G12190, AT5G19190, AT5G19740, AT5G20430, AT5G23400, AT5G23550, AT5G24170, AT5G25270,
AT5G26640, AT5G28340, AT5G35735, AT5G37280, AT5G39600, AT5G42860, AT5G43260, AT5G44250, AT5G45590, AT5G46190, AT5G46230, AT5G48830, AT5G49555, AT5G50970, AT5G51280, AT5G51800, AT5G53010, AT5G53830, AT5G55460, AT5G55840, AT5G56520, AT5G56990, AT5G57840, AT5G59660, AT5G60580,
AT5G61950, AT5G62260, AT5G62280, AT5G62570, AT5G63630, AT5G64950, AT5G67410, ATB BETA, ATBET12, ATG10, ATL43, BAM7, BCA5, BEL10, BGAL2, BSK6, bZIP2, BZIP53, CA1, CAT3, CCP2, CCT, CFIM-25, ckl12, CLE25,
CLT2, CNGC6, CRCK1, CRK28, CYCB2;1, CYP721A1, DAG1, DAG2, DDI1, DES-1-LIKE, DL1B, EDA35, ELP1, EMB2729, ENDO4, ESB1, EXPA11, EXPA8, FBS4, FH6, FIP1, FKBP13, FOP1, GCP1, GLX2-1,
GNC, GPT1, GPX3, GRX4, GSR2, HAI3, HB-8, HFR1, HSFA2, IDD2, INO, KAI2, KT2, LACS8, LAP3, LEP, LIG6, LpxD2, LTP, LYK5, MCT2, MES17, Mfl1, MIOX4, MKK2,
MSH5, NHX5, NIA2, NIG1, NTMC2T4, OBP2, ORP1C, OSB1, PDLP6, PGIP2, PGSIP1, PIN4, PIPK10, PLA2-ALPHA, PLA2A, PLDGAMMA2, PP5.2, PSAT1, PSK3, PSRP3/1, PUR4, RAP2.10, REME1, RNS3, ROXY2,
RPD1, RPL3B, RPS10B, SCAMP4, SDG2, SHM7, SLP1, SNF4, SWEET1, TAT3, TIFY8, TMKL1, TOP3A, TPR14, TPR9, TT16, UBP27, UCH1, UGT71C3, UGT84A3, UMAMIT23, URH2, VHA-A2, WRI4, WRKY49,
XIJ, XSP1, ZFN2, ZIP11
